Organism: Homo sapiens
Source: miRTarBase
Content: experimentally tested microRNA to target interactions; genes are those of the organism named

Weak evidence from HITS-CLIP, PMID 19536157 (8):
- MIMS1 (mitochondrial inner membrane structural 1)
- SCD5 (stearoyl-CoA desaturase 5)
- VPS8 (VPS8 subunit of CORVET complex)
- RPTN (repetin)
- SOX9 (SRY-box transcription factor 9)
- NUP205 (nucleoporin 205)
- SEPTIN4 (septin 4)
- FBXL20 (F-box and leucine rich repeat protein 20)

Weak evidence from HITS-CLIP, PMID 21572407 (3):
SLC45A4, THAP6, GPR155

Weak evidence from HITS-CLIP, PMID 23824327 (53):
- KLK2 (kallikrein related peptidase 2)
- NKPD1 (NTPase KAP family P-loop domain containing 1)
- MOCOS (molybdenum cofactor sulfurase)
- METTL27 (methyltransferase like 27)
- ZNF829 (zinc finger protein 829)
- SLC16A1 (solute carrier family 16 member 1)
- ORAI2 (ORAI calcium release-activated calcium modulator 2)
- PLEKHM3 (pleckstrin homology domain containing M3)
- CD200 (CD200 molecule)
- GP2 (glycoprotein 2)
- PLXDC2 (plexin domain containing 2)
- DYRK4 (dual specificity tyrosine phosphorylation regulated kinase 4)
- DBT (dihydrolipoamide branched chain transacylase E2)
- SNAP29 (synaptosome associated protein 29)
- GSN (gelsolin)
- ICOSLG (inducible T cell costimulator ligand)
- AKR7L (aldo-keto reductase family 7 like (gene/pseudogene))
- PSMB2 (proteasome 20S subunit beta 2)
- DCTN6 (dynactin subunit 6)
- MOGAT1 (monoacylglycerol O-acyltransferase 1)
- DGKE (diacylglycerol kinase epsilon)
- ZNF440 (zinc finger protein 440)
- CALHM5 (calcium homeostasis modulator family member 5)
- HBEGF (heparin binding EGF like growth factor)
- SLC25A16 (solute carrier family 25 member 16)
- SH2B3 (SH2B adaptor protein 3)
- SPN (sialophorin)
- VPS53 (VPS53 subunit of GARP complex)
- ZNF281 (zinc finger protein 281)
- CDK4 (cyclin dependent kinase 4)
- UBE2V2 (ubiquitin conjugating enzyme E2 V2)
- NDUFB5 (NADH:ubiquinone oxidoreductase subunit B5)
- ZNF74 (zinc finger protein 74)
- MTO1 (mitochondrial tRNA translation optimization 1)
- TEX9 (testis expressed 9)
- THAP1 (THAP domain containing 1)
- PLXNA3 (plexin A3)
- IL2RA (interleukin 2 receptor subunit alpha)
- JPH2 (junctophilin 2)
- C1orf50 (chromosome 1 open reading frame 50)
- RAB10 (RAB10, member RAS oncogene family)
- FADS6 (fatty acid desaturase 6)
- GDE1 (glycerophosphodiester phosphodiesterase 1)
- CCDC142 (coiled-coil domain containing 142)
- RBBP4 (RB binding protein 4, chromatin remodeling factor)
- KLHL7 (kelch like family member 7)
- HS3ST1 (heparan sulfate-glucosamine 3-sulfotransferase 1)
- AK1 (adenylate kinase 1)
- BMERB1 (bMERB domain containing 1)
- PPY (pancreatic polypeptide)
- KIAA0319L (KIAA0319 like)
- FASTKD4 (FASTK mitochondrial RNA regulator 4)
- MKLN1 (muskelin 1)

Weak evidence from HITS-CLIP, PMID 24906430 (1):
- HEBP2 (heme binding protein 2)

Weak evidence from HITS-CLIP, PMID 27418678 (27):
- NFIB (nuclear factor I B)
- YIPF4 (Yip1 domain family member 4)
- EPB42 (erythrocyte membrane protein band 4.2)
- HSPA4L (heat shock protein family A (Hsp70) member 4 like)
- TRMT10C (tRNA methyltransferase 10C, mitochondrial RNase P subunit)
- SEPTIN14 (septin 14)
- C2orf15 (chromosome 2 open reading frame 15)
- CCP110 (centriolar coiled-coil protein 110)
- LRRC40 (leucine rich repeat containing 40)
- PIGM (phosphatidylinositol glycan anchor biosynthesis class M)
- LYSET (lysosomal enzyme trafficking factor)
- ELMOD1 (ELMO domain containing 1)
- MYO10 (myosin X)
- CRPPA (CDP-L-ribitol pyrophosphorylase A)
- SF3A1 (splicing factor 3a subunit 1)
- PTPN2 (protein tyrosine phosphatase non-receptor type 2)
- ASB8 (ankyrin repeat and SOCS box containing 8)
- CKAP2L (cytoskeleton associated protein 2L)
- CALCOCO2 (calcium binding and coiled-coil domain 2)
- GFPT1 (glutamine--fructose-6-phosphate transaminase 1)
- FAM9B (family with sequence similarity 9 member B)
- RND2 (Rho family GTPase 2)
- TRIM38 (tripartite motif containing 38)
- FFAR2 (free fatty acid receptor 2)
- PLA2G12A (phospholipase A2 group XIIA)
- YAE1 (YAE1 maturation factor of ABCE1)
- FADS1 (fatty acid desaturase 1)

Weak evidence from PAR-CLIP, PMID 21572407 (3):
RAB2B, HNRNPA0, SLC35E2B

Weak evidence from PAR-CLIP, PMID 22012620 (7):
ELAVL2, G3BP1, H2BC5, LIMA1, RPS11, SELENOS, SLC2A9

Weak evidence from PAR-CLIP, PMID 22291592 (1):
ADAMTS17

Weak evidence from PAR-CLIP, PMID 23446348 (7):
- GOLGA7 (golgin A7)
- LYPD6 (LY6/PLAUR domain containing 6)
- RAB11FIP1 (RAB11 family interacting protein 1)
- SACK1D (scaffolding CK1 anchoring protein D)
- TEP1 (telomerase associated protein 1)
- TTC9 (tetratricopeptide repeat domain 9)
- UBL4A (ubiquitin like 4A)

Weak evidence from PAR-CLIP, PMID 23592263 (4):
- ZC3H11A (zinc finger CCCH-type containing 11A)
- DCAF7 (DDB1 and CUL4 associated factor 7)
- BTG2 (BTG anti-proliferation factor 2)
- TBL1XR1 (TBL1X/Y related 1)

Weak evidence from PAR-CLIP, PMID 24398324 (3):
C6orf120, NCOA3, TXNIP

Weak evidence from PAR-CLIP, PMID 26701625 (4):
KCTD5 FOXJ2 RMND5A DAB2IP

Weak evidence from PAR-CLIP, PMID 27292025 (10):
ZNF154 NDUFB11 MGAT1 WDR17 TFDP2 MRPS23 MAPKAPK5 AS3MT CDHR1 ORC1

microRNA: hsa-miR-5691
